Pathway figure: Insulin resistance in the vasculature
Paper: Insulin resistance in the vasculature. Kieren J. Mather, et al. J Clin Invest. 2013 Mar 1;123(3):1003-1004. PMC3582147, F1

Caption: Endothelial insulin resistance can preferentially impair signaling via the IRS/PI3K pathway, adversely affecting the balance between prothrombotic and antithrombotic signaling. This imbalance could potentially contribute to the increased cardiovascular mortality associated with insulin resistance.
